# 2-Heptyl-1-methoxyquinolin-4(1H)-one
KEGG compound C22317
Also called: HMOQ

Properties
* Formula: C17H23NO2
* Exact mass: 273.1729
* Mol weight: 273.37

Reactions
* S-Adenosyl-L-methionine + 2-Heptyl-4-hydroxyquinoline-N-oxide <=> S-Adenosyl-L-homocysteine + 2-Heptyl-1-methoxyquinolin-4(1H)-one (R12667, EC 2.1.1.374)

Cross-references
* PubChem: 497619677
